# Geranylbenzoquinone
KEGG compound C10351

[Properties]
  Formula: C16H20O2
  Exact mass: 244.1463
  Mol weight: 244.33

[Cross-references]
  CAS: 61977-06-8
  PubChem: 12537
  KNApSAcK: C00002826
  NIKKAJI: J2.773.104J
